MNXR163158: UDP 3 O 3 hydroxymyristoyl glucosamine acyltransferase

Reaction: UDP 2 3 3 hydroxydode decanoyl glucosamine + acyl carrier protein = UDP 3 O 3 hydroxydecanoyl D glucosamine + (R)-3-Hydroxydodecanoyl-[acyl-carrier protein]
Not balanced or not checked.
Compounds:
- UDP 2 3 3 hydroxydode decanoyl glucosamine (MNXM1094333; biggM:u23dddcga)
- acyl carrier protein (named as in the source reaction)
- UDP 3 O 3 hydroxydecanoyl D glucosamine (MNXM1094337; biggM:u3dcga)
- (R)-3-Hydroxydodecanoyl-[acyl-carrier protein] (MNXM733304; biggM:3hddecACP), C23H43N2O9PS*, charge -1, SMILES [*]OP(=O)([O-])OCC(C)(C)C(O)C(=O)NCCC(=O)NCCSC(=O)CC(O)CCCCCCCCC

The same reaction in each source database:
- BiGG U23GAAT2_1 (UDP 3 O 3 hydroxymyristoyl glucosamine acyltransferase): Acyl carrier protein + H+ + UDP 2 3 3 hydroxydode decanoyl glucosamine = (R)-3-Hydroxydodecanoyl-[acyl-carrier protein] + UDP 3 O  3 hydroxydecanoyl  D glucosamine
